Organism: Mus musculus
Source: PhosphoSitePlus regulatory sites

Modified sites with a known effect (2):
- S356 phosphorylation: SGQSSRVsPSPTTYR | function: enzymatic activity, inhibited | process: cell growth, altered | PMID 17934518
- Y362 phosphorylation: VSPSPTTyRMFRDKS | function: enzymatic activity, inhibited | process: cell growth, altered | PMID 17934518

Protein: Bcr (BCR activator of RhoGEF and GTPase)
Protein type: EC 2.7.11.1; GAP; GAP, Rac/Rho; GEF, Rac/Rho; KINASE; Kinase, protein; Oncoprotein; Protein kinase, Ser/Thr (non-receptor); Protein kinase, atypical
UniProt: Q6PAJ1
